# HNRNPC (heterogeneous nuclear ribonucleoprotein C)

Organism: Homo sapiens
Source: PhosphoSitePlus regulatory sites

Modified sites with a known effect (5):
- Y57 phosphorylation: KGFAFVQyVNERNAR | domain RRM_1 | function: molecular association, regulation | other binding: RNA (induced) | note: Northwestern analysis, RNA stabilization | PMID 18494499
- K237 sumoylation: KKDETNVkMESEGGA | function: molecular association, regulation | other binding: DNA (disrupted) | PMID 15082759
- S253 phosphorylation: ETNVKMEsEGGADDS | function: molecular association, regulation | other binding: RNA (effect not reported) | PMID 15687492
- S260 phosphorylation: SEGGADDsAEEGDLL | function: molecular association, regulation | other binding: RNA (effect not reported) | PMID 15687492
- S299 phosphorylation: EGEDDRDsANGEDDS | function: molecular association, regulation | other binding: RNA (effect not reported) | PMID 15687492

Protein type: RNA splicing; RNA-binding; Spliceosome
UniProt: P07910
